EC 4.2.3.169: 7-epi-alpha-eudesmol synthase

Class: Lyases (EC 4.-.-.-) > Carbon-oxygen lyases (EC 4.2.-.-) > Acting on phosphates (EC 4.2.3.-)
Reaction catalysed:
- (2E,6E)-farnesyl diphosphate + H2O = 7-epi-alpha-eudesmol + diphosphate
Rhea reactions: (2E,6E)-farnesyl diphosphate + H2O = 7-epi-alpha-eudesmol + diphosphate (RHEA:54044)
Comments:
- The enzyme, found in the bacterium Streptomyces viridochromogenes, is specific for (2E,6E)-farnesyl diphosphate.
Cofactors recorded on its proteins: Mg(2+) (1)
Pathways recorded on its proteins:
- Secondary metabolite biosynthesis; terpenoid biosynthesis (1)

Swiss-Prot proteins (1 in 1 organisms):
- Streptomyces viridochromogenes (strain DSM 40736 / JCM 4977 / BCRC 1201 / Tue 494): SSQG_07226 (D9XD61)
